# Targets of HSF1 (part 2 of 2)

Organism: Saccharomyces cerevisiae S288C
Source: Saccharomyces Genome Database

- YGR027W-A, gag protein: microarray RNA expression level
- RPL26B (YGR034W), 60S ribosomal protein uL24 RPL26B: microarray RNA expression level
- YGR038C-A, gag protein: microarray RNA expression level
- MUP1 (YGR055W), Mup1p: microarray RNA expression level
- SLX9 (YGR081C), Slx9p: microarray RNA expression level
- RPL11B (YGR085C), 60S ribosomal protein uL5 RPL11B: microarray RNA expression level
- PIL1 (YGR086C), lipid-binding protein PIL1: microarray RNA expression level
- UTP22 (YGR090W), rRNA-processing protein UTP22: microarray RNA expression level
- VAS1 (YGR094W), valine--tRNA ligase: microarray RNA expression level
- RPS23A (YGR118W), 40S ribosomal protein uS12 RPS23A: microarray RNA expression level
- MEP1 (YGR121C), ammonium permease MEP1: microarray RNA expression level
- PPT1 (YGR123C), protein serine/threonine phosphatase: microarray RNA expression level
- ECL1 (YGR146C), Ecl1p: chromatin immunoprecipitation-chip
- YGR146C-A, uncharacterized protein: chromatin immunoprecipitation-chip
- RPL24B (YGR148C), 60S ribosomal protein eL24 RPL24B: microarray RNA expression level
- CYS4 (YGR155W), cystathionine beta-synthase CYS4: microarray RNA expression level
- NSR1 (YGR159C), Nsr1p: microarray RNA expression level
- YGR160W: microarray RNA expression level
- YGR161C-C, gag protein: microarray RNA expression level
- YGR161W-A, gag protein: microarray RNA expression level
- ATF2 (YGR177C), alcohol O-acetyltransferase: microarray RNA expression level
- RNR4 (YGR180C), ribonucleotide-diphosphate reductase subunit RNR4: microarray RNA expression level
- ADE3 (YGR204W), trifunctional formate-tetrahydrofolate ligase/methenyltetrahydrofolate cyclohydrolase/methylenetetrahydrofolate dehydrogenase ADE3: microarray RNA expression level
- YGR210C, uncharacterized protein: chromatin immunoprecipitation-chip
- RPS0A (YGR214W), 40S ribosomal protein uS2 RPS0A: microarray RNA expression level
- PFK1 (YGR240C), 6-phosphofructokinase subunit alpha: microarray RNA expression level
- ENO1 (YGR254W), phosphopyruvate hydratase ENO1: microarray RNA expression level
- YGR259C: microarray RNA expression level
- TNA1 (YGR260W), Tna1p: microarray RNA expression level
- MES1 (YGR264C), methionine--tRNA ligase MES1: microarray RNA expression level
- RPL14B (YHL001W), 60S ribosomal protein eL14 RPL14B: microarray RNA expression level
- RPS20 (YHL015W), 40S ribosomal protein uS10 RPS20: microarray RNA expression level
- AIM17 (YHL021C), Aim17p: microarray RNA expression level
- RPL8A (YHL033C), 60S ribosomal protein eL8 RPL8A: microarray RNA expression level
- ECM34 (YHL043W), Ecm34p: microarray RNA expression level
- QCR10 (YHR001W-A), ubiquinol--cytochrome-c reductase subunit 10: microarray RNA expression level
- RPL27A (YHR010W), 60S ribosomal protein eL27 RPL27A: microarray RNA expression level
- DED81 (YHR019C), asparagine--tRNA ligase DED81: microarray RNA expression level
- YHR020W, proline--tRNA ligase: microarray RNA expression level
- INM1 (YHR046C), inositol monophosphate 1-phosphatase INM1: microarray RNA expression level
- AAP1 (YHR047C), arginine/alanine aminopeptidase: microarray RNA expression level
- NAM8 (YHR086W), Nam8p: microarray RNA expression level
- GAR1 (YHR089C), H/ACA snoRNP pseudouridylase subunit GAR1: microarray RNA expression level
- FUR1 (YHR128W), uracil phosphoribosyltransferase: microarray RNA expression level
- SPL2 (YHR136C), Spl2p: microarray RNA expression level
- RPL42B (YHR141C), 60S ribosomal protein eL42 RPL42B: microarray RNA expression level
- DSE2 (YHR143W), Dse2p: microarray RNA expression level
- OYE2 (YHR179W), NADPH dehydrogenase: microarray RNA expression level
- RPS4B (YHR203C), 40S ribosomal protein eS4 RPS4B: microarray RNA expression level
- BAT1 (YHR208W), branched-chain-amino-acid transaminase BAT1: microarray RNA expression level
- YHR214C-C, gag protein: microarray RNA expression level
- PHO12 (YHR215W), acid phosphatase PHO12: microarray RNA expression level
- IMD2 (YHR216W), IMP dehydrogenase IMD2: microarray RNA expression level
- FAA3 (YIL009W), long-chain fatty acid-CoA ligase FAA3: microarray RNA expression level
- BAR1 (YIL015W), aspartyl protease BAR1: microarray RNA expression level
- RPL2B (YIL018W), 60S ribosomal protein uL2 RPL2B: microarray RNA expression level
- RPL34B (YIL052C), 60S ribosomal protein eL34 RPL34B: microarray RNA expression level
- GPP1 (YIL053W), glycerol-1-phosphatase GPP1: microarray RNA expression level
- THS1 (YIL078W), threonine--tRNA ligase THS1: microarray RNA expression level
- LYS12 (YIL094C), homoisocitrate dehydrogenase: microarray RNA expression level
- PRM5 (YIL117C), pheromone-regulated protein PRM5: microarray RNA expression level
- SIM1 (YIL123W), putative glucosidase SIM1: microarray RNA expression level
- RPL16A (YIL133C), 60S ribosomal protein uL13 RPL16A: microarray RNA expression level
- AXL2 (YIL140W), Axl2p: microarray RNA expression level
- RPL40A (YIL148W), ubiquitin-60S ribosomal protein eL40 RPL40A fusion protein: microarray RNA expression level
- DAL7 (YIR031C), malate synthase DAL7: microarray RNA expression level
- CCT8 (YJL008C), chaperonin-containing T-complex subunit CCT8: microarray RNA expression level
- VTC4 (YJL012C), Vtc4p: microarray RNA expression level
- MAD3 (YJL013C), Mad3p: microarray RNA expression level
- TAD2 (YJL035C), tRNA(adenine34) deaminase: chromatin immunoprecipitation-chip
- TDH1 (YJL052W), glyceraldehyde-3-phosphate dehydrogenase (phosphorylating) TDH1: microarray RNA expression level
- PRY3 (YJL078C), Pry3p: microarray RNA expression level
- PRY1 (YJL079C), sterol-binding protein: microarray RNA expression level
- CCT7 (YJL111W), chaperonin-containing T-complex subunit CCT7: microarray RNA expression level
- RPS21B (YJL136C), 40S ribosomal protein eS21 RPS21B: microarray RNA expression level
- TIF2 (YJL138C), translation initiation factor eIF4A: microarray RNA expression level
- YJL152W: microarray RNA expression level
- HSP150 (YJL159W), heat shock protein HSP150: microarray RNA expression level
- RPL17B (YJL177W), 60S ribosomal protein uL22 RPL17B: microarray RNA expression level
- RPS22A (YJL190C), 40S ribosomal protein uS8 RPS22A: microarray RNA expression level
- ELO1 (YJL196C), fatty acid elongase ELO1: microarray RNA expression level
- YJR015W, uncharacterized protein: microarray RNA expression level
- ILV3 (YJR016C), dihydroxy-acid dehydratase ILV3: microarray RNA expression level
- YJR026W, gag protein: microarray RNA expression level
- YJR028W, gag protein: microarray RNA expression level
- LIA1 (YJR070C), deoxyhypusine monooxygenase: microarray RNA expression level
- RPS5 (YJR123W), 40S ribosomal protein uS7 RPS5: microarray RNA expression level
- PMT4 (YJR143C), dolichyl-phosphate-mannose-protein mannosyltransferase: microarray RNA expression level
- RPS4A (YJR145C), 40S ribosomal protein eS4 RPS4A: microarray RNA expression level
- HMS2 (YJR147W), Hms2p: microarray RNA expression level
- BAT2 (YJR148W), branched-chain-amino-acid transaminase BAT2: microarray RNA expression level
- MET14 (YKL001C), adenylyl-sulfate kinase: microarray RNA expression level
- AUR1 (YKL004W), inositol phosphorylceramide synthase: microarray RNA expression level
- RPL14A (YKL006W), 60S ribosomal protein eL14 RPL14A: microarray RNA expression level
- LAC1 (YKL008C), sphingosine N-acyltransferase LAC1: microarray RNA expression level
- MAE1 (YKL029C), malate dehydrogenase (oxaloacetate-decarboxylating): microarray RNA expression level
- YKL030W: microarray RNA expression level
- IXR1 (YKL032C), DNA-binding transcription repressor IXR1: microarray RNA expression level
- PHD1 (YKL043W), Phd1p: microarray RNA expression level
- TMA19 (YKL056C), Tma19p: microarray RNA expression level
- TEF4 (YKL081W), translation elongation factor EF1B gamma: microarray RNA expression level
- OAC1 (YKL120W), Oac1p: microarray RNA expression level
- PIR3 (YKL163W), beta-1,3-glucan linked protein: microarray RNA expression level
- RPL17A (YKL180W), 60S ribosomal protein uL22 RPL17A: microarray RNA expression level
- PRS1 (YKL181W), ribose phosphate diphosphokinase subunit PRS1: microarray RNA expression level
- RPS21A (YKR057W), 40S ribosomal protein eS21 RPS21A: microarray RNA expression level
- TIF1 (YKR059W), translation initiation factor eIF4A: microarray RNA expression level
- PTR2 (YKR093W), Ptr2p: microarray RNA expression level
- UBI4 (YLL039C), ubiquitin: chromatin immunoprecipitation-chip
- RPL8B (YLL045C), 60S ribosomal protein eL8 RPL8B: microarray RNA expression level
- MMP1 (YLL061W), S-methylmethionine permease MMP1: microarray RNA expression level
- RPL15A (YLR029C), 60S ribosomal protein eL15 RPL15A: microarray RNA expression level
- RPS0B (YLR048W), 40S ribosomal protein uS2 RPS0B: microarray RNA expression level
- SHM2 (YLR058C), glycine hydroxymethyltransferase SHM2: microarray RNA expression level
- RPL22A (YLR061W), 60S ribosomal protein eL22 RPL22A: microarray RNA expression level
- BUD28 (YLR062C), Dubious open reading frame; unlikely to encode a functional protein, based on available experimental and comparative sequence data; not conserved in closely related Saccharomyces species; 98% of ORF overlaps the verified gene RPL22A; diploid mutant displays a weak budding pattern phenotype in a systematic assay: microarray RNA expression level
- RPL10 (YLR075W), 60S ribosomal protein uL16 RPL10: microarray RNA expression level
- YLR076C: microarray RNA expression level
- ALT1 (YLR089C), alanine transaminase ALT1: microarray RNA expression level
- STM1 (YLR150W), Stm1p: microarray RNA expression level
- ACS2 (YLR153C), acetate--CoA ligase ACS2: microarray RNA expression level
- YLR157C-A, gag protein: microarray RNA expression level
- RRT15 (YLR162W-A), Rrt15p: microarray RNA expression level
- RPS31 (YLR167W), ubiquitin-40S ribosomal protein eS31 RPS31 fusion protein: microarray RNA expression level
- CBF5 (YLR175W), pseudouridine synthase CBF5: microarray RNA expression level
- YLR179C, uncharacterized protein: microarray RNA expression level
- SAM1 (YLR180W), methionine adenosyltransferase SAM1: microarray RNA expression level
- RPL37A (YLR185W), 60S ribosomal protein eL37 RPL37A: microarray RNA expression level
- NOP56 (YLR197W), snoRNP complex protein NOP56: microarray RNA expression level
- HMX1 (YLR205C), Hmx1p: microarray RNA expression level
- YLR227W-A, gag protein: microarray RNA expression level
- YEF3 (YLR249W), translation elongation factor EF-3: microarray RNA expression level
- YLR256W-A, gag protein: microarray RNA expression level
- HSP60 (YLR259C), chaperone ATPase HSP60: microarray RNA expression level
- RPS28B (YLR264W), 40S ribosomal protein eS28 RPS28B: microarray RNA expression level
- CTS1 (YLR286C), chitinase: microarray RNA expression level
- EXG1 (YLR300W), glucan 1,3-beta-glucosidase: microarray RNA expression level
- ACO1 (YLR304C), aconitate hydratase ACO1: microarray RNA expression level
- RPL38 (YLR325C), 60S ribosomal protein eL38 RPL38: microarray RNA expression level
- RPS25B (YLR333C), 40S ribosomal protein eS25 RPS25B: microarray RNA expression level
- YLR339C: microarray RNA expression level
- RPP0 (YLR340W), 60S ribosomal protein uL10 RPP0: microarray RNA expression level
- FKS1 (YLR342W), 1,3-beta-D-glucan synthase: microarray RNA expression level
- RPL26A (YLR344W), 60S ribosomal protein uL24 RPL26A: microarray RNA expression level
- ILV5 (YLR355C), ketol-acid reductoisomerase: microarray RNA expression level
- ADE13 (YLR359W), adenylosuccinase ADE13: microarray RNA expression level
- RPS22B (YLR367W), 40S ribosomal protein uS8 RPS22B: microarray RNA expression level
- ELO3 (YLR372W), fatty acid elongase ELO3: microarray RNA expression level
- RPS29A (YLR388W), 40S ribosomal protein uS14 RPS29A: microarray RNA expression level
- DUS4 (YLR405W), tRNA dihydrouridine synthase: microarray RNA expression level
- YLR410W-A, gag protein: microarray RNA expression level
- INA1 (YLR413W), Ina1p: microarray RNA expression level
- IMD3 (YLR432W), IMP dehydrogenase IMD3: microarray RNA expression level
- RPS1A (YLR441C), 40S ribosomal protein eS1 RPS1A: microarray RNA expression level
- RPL6B (YLR448W), 60S ribosomal protein eL6 RPL6B: microarray RNA expression level
- SST2 (YLR452C), GTPase-activating protein SST2: microarray RNA expression level
- YAP1 (YML007W), DNA-binding transcription factor YAP1: microarray RNA expression level
- YML040W, gag protein: microarray RNA expression level
- YML045W, gag-pol fusion protein: microarray RNA expression level
- YML045W-A, gag protein: microarray RNA expression level
- RPS1B (YML063W), 40S ribosomal protein eS1 RPS1B: microarray RNA expression level
- RPL6A (YML073C), 60S ribosomal protein eL6 RPL6A: microarray RNA expression level
- VAN1 (YML115C), Van1p: microarray RNA expression level
- PHO84 (YML123C), phosphate transporter PHO84: microarray RNA expression level
- PLB2 (YMR006C), lysophospholipase: microarray RNA expression level
- PLB1 (YMR008C), lysophospholipase: microarray RNA expression level
- CCS1 (YMR038C), copper chaperone CCS1: microarray RNA expression level
- YMR046C, gag protein: microarray RNA expression level
- YMR051C, gag protein: microarray RNA expression level
- ILV2 (YMR108W), acetolactate synthase catalytic subunit: microarray RNA expression level
- ADE17 (YMR120C), bifunctional phosphoribosylaminoimidazolecarboxamide formyltransferase/IMP cyclohydrolase ADE17: microarray RNA expression level
- RPL15B (YMR121C), 60S ribosomal protein eL15 RPL15B: microarray RNA expression level
- PKR1 (YMR123W), Pkr1p: microarray RNA expression level
- RPL13B (YMR142C), 60S ribosomal protein eL13 RPL13B: microarray RNA expression level
- NDE1 (YMR145C), NADH-ubiquinone reductase (H(+)-translocating) NDE1: microarray RNA expression level
- HSC82 (YMR186W), Hsp90 family chaperone HSC82: microarray RNA expression level
- PFK2 (YMR205C), 6-phosphofructokinase subunit beta: microarray RNA expression level
- RPS10B (YMR230W), 40S ribosomal protein eS10 RPS10B: microarray RNA expression level
- RPL20A (YMR242C), 60S ribosomal protein eL20 RPL20A: microarray RNA expression level
- ZRC1 (YMR243C), Zn(2+) transporter ZRC1: microarray RNA expression level
- NIP1 (YMR309C), translation initiation factor eIF3 core subunit c: microarray RNA expression level
- LST8 (YNL006W), TOR complex subunit LST8: chromatin immunoprecipitation-chip
- HHF2 (YNL030W), histone H4: microarray RNA expression level
- HHT2 (YNL031C), histone H3: microarray RNA expression level
- NCE103 (YNL036W), carbonate dehydratase NCE103: microarray RNA expression level
- POR1 (YNL055C), porin POR1: microarray RNA expression level
- SUN4 (YNL066W), putative glucosidase SUN4: microarray RNA expression level
- RPL9B (YNL067W), 60S ribosomal protein uL6 RPL9B: microarray RNA expression level
- RPL16B (YNL069C), 60S ribosomal protein uL13 RPL16B: microarray RNA expression level
- RPS7B (YNL096C), 40S ribosomal protein eS7 RPS7B: microarray RNA expression level
- YNL146W, uncharacterized protein: microarray RNA expression level
- RPL42A (YNL162W), 60S ribosomal protein eL42 RPL42A: microarray RNA expression level
- SSB2 (YNL209W), Hsp70 family ATPase SSB2: microarray RNA expression level
- YNL284C-A, gag protein: microarray RNA expression level
- TOS6 (YNL300W), Tos6p: microarray RNA expression level
- RPL18B (YNL301C), 60S ribosomal protein eL18 RPL18B: microarray RNA expression level
- RPS19B (YNL302C), 40S ribosomal protein eS19 RPS19B: microarray RNA expression level
- EGT2 (YNL327W), Egt2p: microarray RNA expression level
- DSE4 (YNR067C), endo-1,3(4)-beta-glucanase: microarray RNA expression level
- HTZ1 (YOL012C), histone H2AZ: microarray RNA expression level
- YOL014W, uncharacterized protein: microarray RNA expression level
- RPP2A (YOL039W), ribosomal protein P2 RPP2A: microarray RNA expression level
- RPS15 (YOL040C), 40S ribosomal protein uS19 RPS15: microarray RNA expression level
- ARG1 (YOL058W), argininosuccinate synthase: microarray RNA expression level
- IRA2 (YOL081W), Ras GTPase activating protein IRA2: chromatin immunoprecipitation-chip
- ADH1 (YOL086C), alcohol dehydrogenase ADH1: microarray RNA expression level
- SDD3 (YOL098C), Sdd3p: microarray RNA expression level
- IZH4 (YOL101C), Izh4p: microarray RNA expression level
- YOL103W-A, gag protein: microarray RNA expression level
- MCH4 (YOL119C), Mch4p: microarray RNA expression level
- RPL18A (YOL120C), 60S ribosomal protein eL18 RPL18A: microarray RNA expression level
- RPS19A (YOL121C), 40S ribosomal protein eS19 RPS19A: microarray RNA expression level
- RPL25 (YOL127W), 60S ribosomal protein uL23 RPL25: microarray RNA expression level
- ENB1 (YOL158C), Enb1p: microarray RNA expression level
- STD1 (YOR047C), Std1p: microarray RNA expression level
- RPL3 (YOR063W), 60S ribosomal protein uL3 RPL3: microarray RNA expression level
- RKI1 (YOR095C), ribose-5-phosphate isomerase RKI1: microarray RNA expression level
- MPC54 (YOR177C), Mpc54p: microarray RNA expression level
- RPS30B (YOR182C), 40S ribosomal protein eS30 RPS30B: microarray RNA expression level
- YOR192C-A, gag protein: microarray RNA expression level
- DED1 (YOR204W), DEAD-box ATP-dependent RNA helicase DED1: microarray RNA expression level
- RPL33B (YOR234C), 60S ribosomal protein eL33 RPL33B: microarray RNA expression level
- SRL1 (YOR247W), Srl1p: microarray RNA expression level
- YOR248W: microarray RNA expression level
- YOR277C: microarray RNA expression level
- RPS10A (YOR293W), 40S ribosomal protein eS10 RPS10A: microarray RNA expression level
- MBF1 (YOR298C-A), multiprotein-bridging factor 1: chromatin immunoprecipitation-chip
- BUD7 (YOR299W), exomer complex subunit: chromatin immunoprecipitation-chip
- RPL20B (YOR312C), 60S ribosomal protein eL20 RPL20B: microarray RNA expression level
- ALA1 (YOR335C), alanine--tRNA ligase: microarray RNA expression level
- RPS12 (YOR369C), 40S ribosomal protein eS12 RPS12: microarray RNA expression level
- GDH1 (YOR375C), glutamate dehydrogenase (NADP(+)) GDH1: microarray RNA expression level
- VTC3 (YPL019C), vacuolar transporter chaperone: microarray RNA expression level
- ALD6 (YPL061W), aldehyde dehydrogenase (NADP(+)) ALD6: microarray RNA expression level
- RPL21B (YPL079W), 60S ribosomal protein eL21 RPL21B: microarray RNA expression level
- RPS9A (YPL081W), 40S ribosomal protein uS4 RPS9A: microarray RNA expression level
- RPS6A (YPL090C), 40S ribosomal protein eS6 RPS6A: microarray RNA expression level
- CAR1 (YPL111W), arginase: microarray RNA expression level
- TBF1 (YPL128C), Tbf1p: microarray RNA expression level
- RPL5 (YPL131W), 60S ribosomal protein uL18 RPL5: microarray RNA expression level
- RPL33A (YPL143W), 60S ribosomal protein eL33 RPL33A: microarray RNA expression level
- KES1 (YPL145C), oxysterol-binding protein KES1: microarray RNA expression level
- YPL197C: microarray RNA expression level
- RPL7B (YPL198W), 60S ribosomal protein uL30 RPL7B: microarray RNA expression level
- TYW1 (YPL207W), putative tRNA 4-demethylwyosine synthase: microarray RNA expression level
- RPL1A (YPL220W), 60S ribosomal protein uL1 RPL1A: microarray RNA expression level
- RPL36B (YPL249C-A), 60S ribosomal protein eL36 RPL36B: microarray RNA expression level
- YPL257W-A, gag protein: microarray RNA expression level
- GLN1 (YPR035W), glutamate--ammonia ligase: microarray RNA expression level
- RPL43A (YPR043W), 60S ribosomal protein eL43 RPL43A: microarray RNA expression level
- OPI11 (YPR044C), Dubious open reading frame; unlikely to encode a functional protein, based on available experimental and comparative sequence data; largely overlaps verified gene RPL43A/YPR043W; deletion confers sensitivity to GSAO: microarray RNA expression level
- NHP6A (YPR052C), high-mobility group nucleosome-binding protein: microarray RNA expression level
- SPE3 (YPR069C), spermidine synthase: microarray RNA expression level
- TKL1 (YPR074C), transketolase TKL1: microarray RNA expression level

Regulator gene: YGL073W, stress-responsive transcription factor HSF1
